Compound: Quercitrin
KEGG compound C01750
Also called: Quercetin 3-L-rhamnoside; Quercetin 3-O-alpha-L-rhamnopyranoside

Properties:
  Formula: C21H20O11
  Exact mass: 448.1006
  Mol weight: 448.38

Reactions:
  Quercitrin + H2O <=> L-Rhamnose + Quercetin (R02436, EC 3.2.1.40)
  Quercetin + UDP-L-rhamnose <=> Quercitrin + UDP (R09803, EC 2.4.1.-)
  Quercitrin + UDP-glucose <=> Quercetin 3-O-rhamnoside 7-O-glucoside + UDP (R09804, EC 2.4.1.-)

Pathways:
  Flavone and flavonol biosynthesis (map00944)

Classification:
  Lipids > PK  Polyketides > PK12 Flavonoids > PK1211 Flavones and Flavonols
  Phytochemical compounds > Flavonoids > Flavonoids > Flavonols
  Glycosides > O-glycosides > Flavonoid glycosides > Flavones and flavonols
  Dietary phytochemicals [br08012.html] > Flavonoids

Cross-references:
  CAS: 522-12-3
  PubChem: 4883
  ChEBI: 17558
  KNApSAcK: C00005374
  PDB-CCD: QCT[PDBj]
  NIKKAJI: J1.578D
